Equation: tetradecanoyl-CoA + acetyl-CoA = 3-oxohexadecanoyl-CoA + CoA
Left side:
- tetradecanoyl-CoA [myristoyl-CoA(4−)]: CHEBI:57385; formula C35H58N7O17P3S, charge -4; SMILES CCCCCCCCCCCCCC(=O)SCCNC(=O)CCNC(=O)[C@H](O)C(C)(C)COP(=O)([O-])OP(=O)([O-])OC[C@H]1O[C@@H](n2cnc3c(N)ncnc32)[C@H](O)[C@@H]1OP(=O)([O-])[O-]
- acetyl-CoA [acetyl-CoA(4−)]: CHEBI:57288; formula C23H34N7O17P3S, charge -4; SMILES CC(=O)SCCNC(=O)CCNC(=O)[C@H](O)C(C)(C)COP(=O)([O-])OP(=O)([O-])OC[C@H]1O[C@@H](n2cnc3c(N)ncnc32)[C@H](O)[C@@H]1OP(=O)([O-])[O-]
Right side:
- 3-oxohexadecanoyl-CoA [3-oxopalmitoyl-CoA(4−)]: CHEBI:57349; formula C37H60N7O18P3S, charge -4; SMILES CCCCCCCCCCCCCC(=O)CC(=O)SCCNC(=O)CCNC(=O)[C@H](O)C(C)(C)COP(=O)([O-])OP(=O)([O-])OC[C@H]1O[C@@H](n2cnc3c(N)ncnc32)[C@H](O)[C@@H]1OP(=O)([O-])[O-]
- CoA [coenzyme A(4−)]: CHEBI:57287; formula C21H32N7O16P3S, charge -4; SMILES CC(C)(COP(=O)([O-])OP(=O)([O-])OC[C@H]1O[C@@H](n2cnc3c(N)ncnc32)[C@H](O)[C@@H]1OP(=O)([O-])[O-])[C@@H](O)C(=O)NCCC(=O)NCCS
Reaction SMILES (left to right): CCCCCCCCCCCCCC(=O)SCCNC(=O)CCNC(=O)[C@H](O)C(C)(C)COP(=O)([O-])OP(=O)([O-])OC[C@H]1O[C@@H](N2C=NC3=C2N=CN=C3N)[C@H](O)[C@@H]1OP(=O)([O-])[O-].CC(=O)SCCNC(=O)CCNC(=O)[C@H](O)C(C)(C)COP(=O)([O-])OP(=O)([O-])OC[C@H]1O[C@@H](N2C=NC3=C2N=CN=C3N)[C@H](O)[C@@H]1OP(=O)([O-])[O-]>>CCCCCCCCCCCCCC(=O)CC(=O)SCCNC(=O)CCNC(=O)[C@H](O)C(C)(C)COP(=O)([O-])OP(=O)([O-])OC[C@H]1O[C@@H](N2C=NC3=C2N=CN=C3N)[C@H](O)[C@@H]1OP(=O)([O-])[O-].CC(C)(COP(=O)([O-])OP(=O)([O-])OC[C@H]1O[C@@H](N2C=NC3=C2N=CN=C3N)[C@H](O)[C@@H]1OP(=O)([O-])[O-])[C@@H](O)C(=O)NCCC(=O)NCCS
Status: approved, chemically balanced.
Specific form of: a long-chain fatty acyl-CoA + acetyl-CoA = a long-chain 3-oxo-fatty acyl-CoA + CoA (RHEA:78899)

Enzymes curated in Swiss-Prot (17 proteins, 8 organisms):
- Homo sapiens (Human): ACAA1 (P09110; physiological direction right-to-left; curator inference; PMID:2882519); SCP2 (P22307; physiological direction right-to-left; by similarity); HADHB (P55084; physiological direction right-to-left; experimental; PMID:1550553, PMID:7958339, PMID:8135828, PMID:8163672, PMID:8651282, PMID:16423905)
- Rattus norvegicus (Rat): Acaa1b (P07871; physiological direction right-to-left; experimental; PMID:10064897, PMID:2882519); Scp2 (P11915; physiological direction right-to-left; experimental; PMID:8063752, PMID:9325339); Acaa1a (P21775; physiological direction right-to-left; experimental; PMID:9325339); Hadhb (Q60587; physiological direction right-to-left; by similarity)
- Bos taurus (Bovine): HADHB (O46629; physiological direction right-to-left; by similarity); SCP2 (P07857; physiological direction right-to-left; by similarity)
- Gallus gallus (Chicken): SCP2 (Q07598; physiological direction right-to-left; by similarity)
- Macaca fascicularis (Crab-eating macaque) (Cynomolgus monkey): HADHB (Q8HXX4; physiological direction right-to-left; by similarity)
- Mus musculus (Mouse): Scp2 (P32020; physiological direction right-to-left; by similarity); Acaa1b (Q8VCH0; physiological direction right-to-left; by similarity); Acaa1a (Q921H8; physiological direction right-to-left; by similarity); Hadhb (Q99JY0; physiological direction right-to-left; by similarity)
- Oryctolagus cuniculus (Rabbit): SCP2 (O62742; physiological direction right-to-left; by similarity)
- Pan troglodytes (Chimpanzee): HADHB (Q5R1W7; physiological direction right-to-left; by similarity)

Literature: PMID:8163672, PMID:7958339, PMID:8651282, PMID:1550553, PMID:10064897, PMID:9325339

Enzyme classification: EC 2.3.1.155, acetyl-CoA C-myristoyltransferase
Gene Ontology function: GO:0050633 acetyl-CoA C-myristoyltransferase activity
Cross-references: MetaCyc 2.3.1.155-RXN; Reactome R-HSA-77304.4; KEGG R03991
Rhea entry RHEA:18161.
